Reaction: 2 a reduced ferredoxin [iron-sulfur] cluster + 2 H(+) + biliverdin IXalpha = 2 an oxidized ferredoxin [iron-sulfur] cluster + 15,16-dihydrobiliverdin
Mass and charge balanced.

The same reaction in each source database:
- MetaCyc: 15,16-dihydrobiliverdin + 2 an oxidized ferredoxin [iron-sulfur] cluster <= (Z,Z)-biliverdin-IX alpha + 2 a reduced ferredoxin [iron-sulfur] cluster + 2 H+

Names: 15,16-dihydrobiliverdin:ferredoxin oxidoreductase
EC numbers: 1.3.7.2 (15,16-dihydrobiliverdin:ferredoxin oxidoreductase)
Source identifiers: MetaCyc 1.3.7.2-RXN
MetaNetX MNXR114971
